Reaction: malonyl-CoA:flavonol-3-O-beta-D-glucoside malonyltransferase
KEGG reaction R04356

Equation
Malonyl-CoA + Flavonol 3-O-beta-D-glucoside <=> CoA + Flavonol 3-O-(6-O-malonyl-beta-D-glucoside)

Compounds
  CoA (C00010, C21H36N7O16P3S)
  Malonyl-CoA (C00083, C24H38N7O19P3S)
  Flavonol 3-O-beta-D-glucoside (C03946, C21H20O8)
  Flavonol 3-O-(6-O-malonyl-beta-D-glucoside) (C04385, C24H22O11)

Substrate-product pairs
  CoA / Malonyl-CoA (RC00004)
  Flavonol 3-O-beta-D-glucoside / Flavonol 3-O-(6-O-malonyl-beta-D-glucoside) (RC00041)

Enzymes
  flavonol-3-O-beta-glucoside O-malonyltransferase (EC 2.3.1.116)

Cross-references
  RHEA: 20088
